# PurR regulon

Organism: Photobacterium profundum SS9
Source: RegPrecise 3
Regulator type: Transcription factor
Regulation mode: repressor
Size: 18 genes in 15 operons
Method: comparative genomics reconstruction; positions are relative to the first gene's start codon

Regulated operons:
Operon fhs
  Site: GCGCAAACGATTGCGT at -96 (score 5.3)
  fhs (PBPRA2764): Formate--tetrahydrofolate ligase (EC 6.3.4.3)
Operon folD
  Site: AAGCAAACGTTTGCGC at -86 (score 5.8)
  folD (PBPRA2641): Methylenetetrahydrofolate dehydrogenase (NADP+) (EC 1.5.1.5) / Methenyltetrahydrofolate cyclohydrolase (EC 3.5.4.9)
Operon guaA
  Site: ACGAAAACGTTTGCCT at -91 (score 5.9)
  guaA (PBPRA0781): GMP synthase (EC 6.3.5.2)
Operon guaB
  Site: AGCCAAACGATTGCTT at -82 (score 4.9)
  guaB (PBPRA0780): Inosine-5'-monophosphate dehydrogenase (EC 1.1.1.205)
Operon purC
  Site: AGGCAAACGTTTGCTT at -143 (score 6.1)
  purC (PBPRA1469): Phosphoribosylaminoimidazole-succinocarboxamide synthase (EC 6.3.2.6)
Operon purM-purN
  Site: ACGCAAACGTTTCCCT at -79 (score 5.6)
  purM (PBPRA2910): Phosphoribosylformylglycinamidine cyclo-ligase (EC 6.3.3.1)
  purN (PBPRA2911): Phosphoribosylglycinamide formyltransferase (EC 2.1.2.2)
Operon xanP
  Site: AAGCAAACGTTTGCTA at -187 (score 5.8)
  xanP (PBPRA0186): Xanthine permease
Operon gsk
  Site: TAGCAAAGGTTTGCGT at -124 (score 5.2)
  gsk (PBPRA1026): Inosine-guanosine kinase (EC 2.7.1.73)
Operon purH-purD
  Site: GAGCAAACGTTTGCGT at -168 (score 5.9)
  purH (PBPRA3419): IMP cyclohydrolase (EC 3.5.4.10) / Phosphoribosylaminoimidazolecarboxamide formyltransferase (EC 2.1.2.3)
  purD (PBPRA3420): Phosphoribosylamine--glycine ligase (EC 6.3.4.13)
Operon purL
  Site: GCGCAAACGGTTGCGT at -198 (score 5.6)
  purL (PBPRA0788): Phosphoribosylformylglycinamidine synthase, synthetase subunit (EC 6.3.5.3) / Phosphoribosylformylglycinamidine synthase, glutamine amidotransferase subunit (EC 6.3.5.3)
Operon purT
  Site: AGGCAAACGTTTGCGT at -73 (score 6.1)
  purT (PBPRA1685): Phosphoribosylglycinamide formyltransferase 2 (EC 2.1.2.-)
Operon upp
  Site: AGGGAAACGTTTGCGT at -126 (score 5.7)
  upp (PBPRA2909): Uracil phosphoribosyltransferase (EC 2.4.2.9)
Operon pyrD
  Site: ACGGAATCGTTTGCGT at -184 (score 5.4)
  pyrD (PBPRA1767): Dihydroorotate dehydrogenase (EC 1.3.3.1)
Operon cvpA-purF
  Site: AGGTAAACGTTTGCGT at -63 (score 5.8)
  cvpA (PBPRA2649): Colicin V production protein
  purF (PBPRA2648): Amidophosphoribosyltransferase (EC 2.4.2.14)
Operon glyA
  Site: ACGAAAACGTTTGCGT at -94 (score 6.1)
  glyA (PBPRA0795): Serine hydroxymethyltransferase (EC 2.1.2.1)

Biological process: Purine metabolism
Effector: Hypoxanthine; Guanine
Regulator family: LacI
Regulator locus tag: PBPRA2109
Regulog: PurR - Vibrionales
